Curated lipid reactions of one Mus musculus enzyme (SwissLipids):

1. H2O + hexadecanal + NAD+ => 2 H+ + hexadecanoate + NADH (RHEA:33741)
2. H2O + NAD+ + octanal => 2 H+ + NADH + octanoate (RHEA:44101)

The entry described above is Aldh3b1 (Aldehyde dehydrogenase family 3 member B1, Q80VQ0), Mus musculus.